5'-Phosphopolynucleotide
KEGG compound C03475

[Properties]
Formula: C10H18O13P2R2(C5H8O6PR)n

[Reactions]
5'-Phosphopolynucleotide + H2O <=> Polynucleotide + Orthophosphate (R02249, EC 3.1.3.33)

[Comment]
Generic compound in reaction hierarchy

[Cross-references]
PubChem: 6292
ChEBI: 1981
